Astemizole H1-Antihistamine Action (SMP0059897, PW060843)

Organism: Homo sapiens
Category: Metabolite Pathway / Drug Action

Summary
Astemizole is a second-generation piperidine H1-antihistamine. H1-antihistamines interfere with the agonist action of histamine at the H1 receptor and are administered to attenuate inflammatory process in order to treat conditions such as allergic rhinitis, allergic conjunctivitis, and urticaria. Reducing the activity of the NF-κB immune response transcription factor through the phospholipase C and the phosphatidylinositol (PIP2) signalling pathways also decreases antigen presentation and the expression of pro-inflammatory cytokines, cell adhesion molecules, and chemotactic factors. Furthermore, lowering calcium ion concentration leads to increased mast cell stability which reduces further histamine release. First-generation antihistamines readily cross the blood-brain barrier and cause sedation and other adverse central nervous system (CNS) effects (e.g. nervousness and insomnia). Second-generation antihistamines are more selective for H1-receptors of the peripheral nervous system (PNS) and do not cross the blood-brain barrier. Consequently, these newer drugs elicit fewer adverse drug reactions.

Proteins
Gβ (GNB1, P62873); Protein kinase C beta type (PRKCB, P05771); Inositol 1,4,5-trisphosphate receptor type 1 (ITPR1, Q14643); Guanine nucleotide-binding protein G(q) subunit alpha (GNAQ, P50148); 1-phosphatidylinositol 4,5-bisphosphate phosphodiesterase beta-1 (PLCB1, Q9NQ66); Gγ (GNG2, P59768); Nuclear factor NF-kappa-B p105 subunit (NFKB1, P19838); Histamine H1 receptor (HRH1, P35367)

Metabolites
1,2-diacyl-sn-glycerol; Astemizole; Calcium; Guanosine diphosphate; Guanosine triphosphate; Histamine; Inositol 1,4,5-trisphosphate; Water; phosphatidylinositol 4,5-bisphosphate

Reactions
1. Transport: Calcium [Endoplasmic Reticulum] => Calcium [Cytoplasm]; transporter: Inositol 1,4,5-trisphosphate receptor type 1 (ITPR1)
2. Histamine H1 receptor (Homo sapiens)_Gαq (Homo sapiens)_Guanosine diphosphate_Gβγ (Homo sapiens) (HRH1, GNAQ, GNB1, GNG2) => Histamine_Histamine H1 receptor (Homo sapiens) (HRH1) + Guanosine triphosphate_Gαq (Homo sapiens) (GNAQ) + Gβγ (GNB1, GNG2); in Cell Membrane
3. Water + phosphatidylinositol 4,5-bisphosphate => 1,2-diacyl-sn-glycerol + Inositol 1,4,5-trisphosphate; catalyst: 1-phosphatidylinositol 4,5-bisphosphate phosphodiesterase beta-1 (PLCB1); in Cell Membrane

Regulation
Astemizole inhibits (-) [Histamine:Histamine H1 receptor]
[Guanosine triphosphate:Gαq] activates (+) Phospholipase C, beta 1
Histamine activates (+) [Histamine H1 receptor:Gαq:Guanosine diphosphate:Gβγ]
1,2-Diacyl-sn-glycerol activates (+) protein kinase C beta
Inositol 1,4,5-trisphosphate activates (+) Inositol 1,4,5-trisphosphate receptor type 1 (ITPR1)
protein kinase C beta activates (+) Nuclear factor NF-kappa-B p105 subunit (NFKB1)
Calcium activates (+) protein kinase C beta

Linked pathways
Mast Cells Release Histamine via Histamine

References
PMID 22035879, PMID 7913608, PMID 2174351, PMID 11118617, PMID 10760467, PMID 9628581, PMID 27108799, PMID 3095147, PMID 16710414, PMID 10833460, PMID 17974005